MNXR105425: Transport reaction

Reaction: chenodeoxycholoyl-CoA (MNXM1103837) [side 1] = chenodeoxycholoyl-CoA (MNXM1103837) [side 2]
Mass and charge balanced. Transport between compartments.

The same reaction in each source database:
- BiGG r1018 (Transport reaction): Chenodeoxycholoyl coenzyme a [cytosol] = Chenodeoxycholoyl coenzyme a [endoplasmic reticulum]
- BiGG r1019 (Postulated transport reaction): Chenodeoxycholoyl coenzyme a [cytosol] = Chenodeoxycholoyl coenzyme a [peroxisome]
- VMH r1018: chenodeoxycholoyl coenzyme a [endoplasmic reticulum] => chenodeoxycholoyl coenzyme a [cytosol]
- VMH r1019: chenodeoxycholoyl coenzyme a [peroxisome] => chenodeoxycholoyl coenzyme a [cytosol]
